MNXR187550: 5beta-cholestane-3alpha,7alpha-diol 12alpha-hydroxylase

Reaction: Reduced flavin + 5beta-cholestane-3alpha,7alpha-diol + O2 = Flavin + 5beta-cholestane-3alpha,7alpha,12alpha-triol + H2O
Not balanced or not checked.
Compounds:
- Reduced flavin (MNXM728242; seedM:cpd21035), C12H11N4O2*, charge 0, SMILES [*]N1C2=CC(C)=C(C)C=C2NC2C(=O)NC(=O)N=C21
- 5beta-cholestane-3alpha,7alpha-diol (MNXM730484; chebi:28047), C27H48O2, charge 0, SMILES CC(C)CCC[C@@H](C)[C@H]1CC[C@H]2[C@@H]3[C@H](O)C[C@@H]4C[C@H](O)CC[C@]4(C)[C@H]3CC[C@]12C
- O2 (MNXM735438; chebi:15379), O2, charge 0, SMILES O=O
- Flavin (MNXM729101; seedM:cpd11630), C12H9N4O2*, charge 0, SMILES [*]N1C2=CC(C)=C(C)C=C2N=C2C(=O)NC(=O)N=C21
- 5beta-cholestane-3alpha,7alpha,12alpha-triol (MNXM730486; chebi:16496), C27H48O3, charge 0, SMILES CC(C)CCC[C@@H](C)[C@H]1CC[C@H]2[C@@H]3[C@H](O)C[C@@H]4C[C@H](O)CC[C@]4(C)[C@H]3C[C@H](O)[C@]12C
- H2O (WATER; mnx:WATER), H2O, charge 0, SMILES [H]O[H]
EC numbers: 1.14.14.139 (5beta-cholestane-3alpha,7alpha-diol 12alpha-hydroxylase)

The same reaction in each source database:
- ModelSEED rxn47623: O2 + 5beta-Cholestane-3alpha,7alpha-diol + Reduced flavin = H2O + H+ + 3alpha,7alpha,12alpha-Trihydroxycoprostane + Flavin
